Bipolar disorder
KEGG disease H01653
Also called: Manic depressive illness
Category: Mental and behavioural disorder

Bipolar disorder, previously known as manic depressive illness, is a severe chronic mood disorder, characterized by the recurrence of mania (hypomania), depression, or mixed episodes. It is one of the main causes of disability among young people, leading to cognitive and functional impairment and raised mortality, particularly death by suicide. Mania is the most characteristic phase of bipolar disorder. While mood elevation and euphoria are commonly described phenotypic descriptors of mania, irritability and anger may dominate. At the present time, there is solid evidence supporting the use of lithium, the anticonvulsants valproate and carbamazepine, and some antipsychotics in mania. Manic or hypomanic episodes differ in severity and length. In a hypomanic episode, a disturbance in functioning can be seen by others but does not typically cause severe impairment or require admission to hospital. At onset, most patients with bipolar disorder present with a depressive episode that differs subtly from unipolar depression. The first step in the management of bipolar disorder is to confirm the diagnosis of mania or hypomania and define the patient's mood state, because the therapeutic approach differs considerably for hypomania, mania, depression, and euthymia. While effective pharmacological treatments exist for bipolar disorder, the pathophysiology of the condition essentially remains unknown. Although bipolar disorder is one of the most heritable psychiatric disorders, a multifactorial model in which gene and environment interact is currently thought to best fit this disorder. Many risk alleles of small effect which are described in genome-wide association studies, contribute to the polygenic risk of bipolar disorder. It is suggested that the dopaminergic system may play a central role in bipolar disorder, although no singular dysfunction of neurotransmitter systems has been identified.

Genes:
(MAFD7) XBP1 (X-box binding protein 1)

Drugs:
Divalproex sodium
Lamotrigine
Chlorpromazine hydrochloride
Lumateperone tosylate
Ziprasidone hydrochloride
Lurasidone hydrochloride
Loxapine
Olanzapine
Quetiapine fumarate
Asenapine maleate
Olanzapine and samidorphan
Lithium carbonate
Risperidone
Aripiprazole
Aripiprazole hydrate
Cariprazine hydrochloride
Dexmedetomidine hydrochloride
Fluoxetine hydrochloride
Olanzapine and fluoxetine hydrochloride

Subgroups:
Major affective disorder (MAFD)

Classification:
Human diseases in ICD-11 classification > 06 Mental, behavioural or neurodevelopmental disorders > Mood disorders > Bipolar or related disorders > 6A60  Bipolar type I disorder
Human diseases in ICD-11 classification > 06 Mental, behavioural or neurodevelopmental disorders > Mood disorders > Bipolar or related disorders > 6A61  Bipolar type II disorder

Comment:
Bipolar I disorder: At least one manic episode must be presented, although major depressive episodes are typical but not needed for diagnosis.
Bipolar II disorder: At least one hypomanic episode and one major depressive episode are needed for diagnosis.
See also H01646 Major depressive disorder.

Cross-references:
ICD-11: 6A60 6A61
MeSH: D001714
OMIM: 125480 309200 612371

References:
Grande I et al. Bipolar disorder. Lancet 387:1561-72 (2016) doi:10.1016/S0140-6736(15)00241-X
Graham RK et al. Clinical characteristics and temperament influences on 'happy' euphoric and 'snappy' irritable bipolar hypo/manic mood states. J Affect Disord 174:144-9 (2015) doi:10.1016/j.jad.2014.11.042
Cousins DA et al. The role of dopamine in bipolar disorder. Bipolar Disord 11:787-806 (2009) doi:10.1111/j.1399-5618.2009.00760.x
Citrome L. Cariprazine in bipolar disorder: clinical efficacy, tolerability, and place in therapy. Adv Ther 30:102-13 (2013) PMID:23361832 [drug]
Vieta E and Sanchez-Moreno J. Acute and long-term treatment of mania. Dialogues Clin Neurosci 10:165-79 (2008) PMID:18689287 [drug]
Kakiuchi C et al. Impaired feedback regulation of XBP1 as a genetic risk factor for bipolar disorder. Nat Genet 35:171-5 (2003) doi:10.1038/ng1235
